Class-II pyridoxal-phosphate-dependent aminotransferase
Organism: Homo sapiens
Source: UniProt family, family

Members (6):
- ALAS1, ALAS2, GCAT, SPTLC1, SPTLC2, SPTLC3